Relations of Homo sapiens NOSIP in Comparative Toxicogenomics Database, through Pathway Commons
Pathway Commons computed the links between genes from records about chemicals. Many just mean that two genes share a chemical or a treatment in the cited papers.

NOSIP has its expression controlled by FGF2 [PMID 37664457].
NOSIP has its state changed by OGA.
NOSIP is affected by CGP 52608 [PMID 28238834]; Copper [PMID 24690739]; Lactic Acid [PMID 30851411]; N(alpha)-methyl-L-tryptophan [PMID 31054353]; Selenium [PMID 19244175]; Vitamin E [PMID 19244175]; aristolochic acid A [PMID 33212167]; benzo[a]pyrene [PMID 27901495]; bisphenol A [PMID 37567409]; butanal [PMID 26079696]; caffeine [PMID 35688186]; coumarin [PMID 35688186]; disulfiram [PMID 24690739]; doxorubicin [PMID 29803840]; enzyme inhibitor [PMID 23301498]; ivermectin [PMID 32959892]; lead(0) [PMID 28903495]; paracetamol [PMID 22230336]; ribonucleotide; rotenone [PMID 33512557]; sarin [PMID 19522546]; temozolomide [PMID 31758290]; trichostatin A [PMID 28542535]; urethane [PMID 28818685]; valproic acid [PMID 22083351, 29154799].
NOSIP is affected by vorinostat [PMID 22083351].
NOSIP is in a complex with RORA.